Organism: Homo sapiens
Source: UniProt tissue, tissue

Members (6):
1. ANPEP, RNASE7, SCNN1A, SLC22A1, SLC22A2, TRAF4

Category: Respiratory tract